RoyL, Deazapurine amide bond synthetase (MITE MITE0000317; uniprot A0ABY4V3C4, genpept USC51049.1)

Cofactors: Adenosine triphosphate
Amide bond synthetases that catalyze amide bond formation between deazapurine and various amine substrates, designated as deazapurine amide bond synthetases.

Reaction 1: acylation. Amide bond between the 7-carboxyl group of 7-carboxy-7-deazaguanine (CDG) and the ε-amine of lysine
  NCCCC[C@H](N)C(=O)O.Nc1nc2[nH]cc(C(=O)O)c2c(=O)[nH]1 => Nc1nc2[nH]cc(C(=O)NCCCC[C@H](N)C(=O)O)c2c(=O)[nH]1 (Amide bond formation on the 7-carboxyl group of 7-carboxy-7-deazaguanine (CDG))
  reaction SMARTS: [#7:1]-[#6:2]1:[#7:14]:[#6:12](=[#8:13]):[#6:11]2:[#6:4](:[#7:5]:[#6:6]:[#6:7]:2-[#6:8](-[#8])=[#8:9]):[#7:3]:1.[#6:15](-[#6:19]-[#6@:20](/[#7:24])-[#6:21](-[#8:23])=[#8:22])-[#6:16]-[#6:17]-[#7:18]>>[#7:1]-[#6:2]1:[#7:14]:[#6:12](=[#8:13]):[#6:11]2:[#6:4](:[#7:5]:[#6:6]:[#6:7]:2-[#6:8](=[#8:9])-[#7:18]-[#6:17]-[#6:16]-[#6:15]-[#6:19]-[#6@:20](/[#7:24])-[#6:21](-[#8:23])=[#8:22]):[#7:3]:1
  evidence: In vitro assay, Site-directed mutagenesis; doi:10.1021/jacs.5c13285

References: doi:10.1021/jacs.5c13285